Organism: Saccharomyces cerevisiae S288C
Source: YMDB

## Reactions of these enzymes among the pathway's metabolites
1. (S)-3-hydroxydecanoyl-CoA <=> (2E)-Decenoyl-CoA + water; enzyme: 3-ketoacyl-CoA thiolase, peroxisomal (POT1)
2. (S)-3-hydroxylauroyl-CoA <=> (2E)-Dodecenoyl-CoA + water; enzyme: 3-ketoacyl-CoA thiolase, peroxisomal (POT1)
3. (S)-3-hydroxypalmitoyl-CoA <=> hexadec-2-enoyl-CoA + water; enzyme: 3-ketoacyl-CoA thiolase, peroxisomal (POT1)
4. (S)-3-hydroxytetradecanoyl-CoA <=> (2E)-Tetradecenoyl-CoA + water; enzyme: 3-ketoacyl-CoA thiolase, peroxisomal (POT1)
5. (S)-Hydroxyoctanoyl-CoA <=> (2E)-Octenoyl-CoA + water; enzyme: 3-ketoacyl-CoA thiolase, peroxisomal (POT1)
6. Coenzyme A + 3-oxopalmitoyl-CoA => Acetyl-CoA + Tetradecanoyl-CoA; enzyme: 3-ketoacyl-CoA thiolase, peroxisomal (POT1)
7. Acetyl-CoA + Butyryl-CoA => 3-Oxohexanoyl-CoA + Coenzyme A; enzyme: 3-ketoacyl-CoA thiolase, peroxisomal (POT1)
8. Acetyl-CoA + Hexanoyl-CoA <=> 3-Oxooctanoyl-CoA + Coenzyme A; enzyme: 3-ketoacyl-CoA thiolase, peroxisomal (POT1)
9. Octanoyl-CoA + Acetyl-CoA <=> 3-Oxodecanoyl-CoA + Coenzyme A; enzyme: 3-ketoacyl-CoA thiolase, peroxisomal (POT1)
10. 3-oxodecanoyl-CoA + Coenzyme A => Acetyl-CoA + octanoyl-CoA; enzyme: 3-ketoacyl-CoA thiolase, peroxisomal (POT1)
11. Lauroyl-CoA + Acetyl-CoA => 3-Oxotetradecanoyl-CoA + Coenzyme A; enzyme: 3-ketoacyl-CoA thiolase, peroxisomal (POT1)
12. 3-oxotetradecanoyl-CoA + Coenzyme A => Acetyl-CoA + lauroyl-CoA; enzyme: 3-ketoacyl-CoA thiolase, peroxisomal (POT1)

## Proteins
3-ketoacyl-CoA thiolase, peroxisomal (POT1, YIL160C, P27796); Enoyl-[acyl-carrier protein] reductase [NADPH, B-specific], mitochondrial (ETR1, YBR026C, P38071); Enoyl reductase TSC13 (TSC13, YDL015C, Q99190)

## Metabolites
Coenzyme A; Palmitic acid; Tetradecanoyl-CoA; NAD; NADH; (2E)-Dodecenoyl-CoA; Palmityl-CoA; Acetyl-CoA; NADPH; NADP; trans-dec-2-enoyl-CoA; (S)-3-hydroxydecanoyl-CoA; (S)-3-hydroxylauroyl-CoA; trans-dodec-2-enoyl-CoA; (S)-3-hydroxypalmitoyl-CoA; hexadec-2-enoyl-CoA; trans-tetradec-2-enoyl-CoA; (S)-3-hydroxytetradecanoyl-CoA; 3-oxodecanoyl-CoA; 3-oxolauroyl-CoA; 3-oxopalmitoyl-CoA; 3-oxotetradecanoyl-CoA; palmitoyl-CoA; myristoyl-CoA; lauroyl-CoA; octanoyl-CoA; decanoyl-CoA; cerotic acid; hydron; water; hexadecanoic acid; Butyryl-CoA; Hexanoyl-CoA; (S)-Hydroxyoctanoyl-CoA; 3-Oxooctanoyl-CoA; (S)-Hydroxyhexanoyl-CoA; 3-Oxohexanoyl-CoA; trans-2-Hexenoyl-CoA; (2E)-Tetradecenoyl-CoA; (2E)-Decenoyl-CoA; (2E)-Octenoyl-CoA; 3-Oxohexadecanoyl-CoA

Pathway: Fatty acid elongation in mitochondria (PW002467)